6'-O-acetylmangiferin
Mus musculus, Comparative Toxicogenomics Database, MeSH C000613755

Effects on cell and tissue processes:
- [6'-O-acetylmangiferin results in increased negative regulation of fat cell differentiation] which results in increased activation of protein kinase activity, in 3T3-L1 Cells (PMID 31319077)
- [[6'-O-acetylmangiferin results in increased negative regulation of fat cell differentiation] which results in increased activation of protein kinase activity] which results in increased AMP-activated protein kinase activity, in 3T3-L1 Cells (PMID 31319077)
- [6'-O-acetylmangiferin results in increased negative regulation of fat cell differentiation] which results in decreased lipid droplet formation, in 3T3-L1 Cells (PMID 31319077)
- 6'-O-acetylmangiferin results in increased negative regulation of fat cell differentiation, in 3T3-L1 Cells (PMID 31319077)
- [6'-O-acetylmangiferin results in increased negative regulation of fat cell differentiation] which results in decreased expression of CEBPA mRNA, in 3T3-L1 Cells (PMID 31319077)
- [6'-O-acetylmangiferin results in increased negative regulation of fat cell differentiation] which results in decreased expression of CEBPA protein, in 3T3-L1 Cells (PMID 31319077)
- [6'-O-acetylmangiferin results in increased negative regulation of fat cell differentiation] which results in decreased expression of FABP4 mRNA, in 3T3-L1 Cells (PMID 31319077)
- [6'-O-acetylmangiferin results in increased negative regulation of fat cell differentiation] which results in decreased expression of FABP4 protein, in 3T3-L1 Cells (PMID 31319077)
- [6'-O-acetylmangiferin results in increased negative regulation of fat cell differentiation] which results in decreased expression of FASN mRNA, in 3T3-L1 Cells (PMID 31319077)
- [6'-O-acetylmangiferin results in increased negative regulation of fat cell differentiation] which results in decreased expression of FASN protein, in 3T3-L1 Cells (PMID 31319077)
- [6'-O-acetylmangiferin results in increased negative regulation of fat cell differentiation] which results in decreased expression of PPARG mRNA, in 3T3-L1 Cells (PMID 31319077)
- [6'-O-acetylmangiferin results in increased negative regulation of fat cell differentiation] which results in decreased expression of PPARG protein, in 3T3-L1 Cells (PMID 31319077)
- [6'-O-acetylmangiferin results in increased negative regulation of fat cell differentiation] which results in decreased expression of SREBF1 mRNA, in 3T3-L1 Cells (PMID 31319077)
- [6'-O-acetylmangiferin results in increased negative regulation of fat cell differentiation] which results in increased expression of ACSL1 mRNA, in 3T3-L1 Cells (PMID 31319077)
- [6'-O-acetylmangiferin results in increased negative regulation of fat cell differentiation] which results in increased expression of ACSL1 protein, in 3T3-L1 Cells (PMID 31319077)
- [6'-O-acetylmangiferin results in increased negative regulation of fat cell differentiation] which results in increased expression of LIPE mRNA, in 3T3-L1 Cells (PMID 31319077)
- [6'-O-acetylmangiferin results in increased negative regulation of fat cell differentiation] which results in increased expression of PNPLA2 mRNA, in 3T3-L1 Cells (PMID 31319077)
- [6'-O-acetylmangiferin results in increased negative regulation of fat cell differentiation] which results in increased expression of PNPLA2 protein, in 3T3-L1 Cells (PMID 31319077)
- [6'-O-acetylmangiferin results in increased negative regulation of fat cell differentiation] which results in increased negative regulation of sequestering of triglyceride, in 3T3-L1 Cells (PMID 31319077)
- [6'-O-acetylmangiferin results in increased negative regulation of fat cell differentiation] which results in increased phosphorylation of LIPE protein, in 3T3-L1 Cells (PMID 31319077)
- [6'-O-acetylmangiferin results in increased negative regulation of fat cell differentiation] which results in increased positive regulation of fatty acid beta-oxidation, in 3T3-L1 Cells (PMID 31319077)
- [6'-O-acetylmangiferin results in increased negative regulation of fat cell differentiation] which results in increased positive regulation of lipid catabolic process, in 3T3-L1 Cells (PMID 31319077)
- [[6'-O-acetylmangiferin results in increased negative regulation of fat cell differentiation] which results in increased positive regulation of lipid catabolic process] which results in increased secretion of Glycerol, in 3T3-L1 Cells (PMID 31319077)
